Organism: Mus musculus
Source: CORUM
Purification: coimmunoprecipitation
Reference: PMID 12370315

Subunits (3):
- Maml3 (mastermind like transcriptional coactivator 3): MKIAA1816 protein
- Notch3 (notch 3): Neurogenic locus notch homolog protein 3
- Rbpj (recombination signal binding protein for immunoglobulin kappa J region): Recombining binding protein suppressor of hairless

Complex: MAML3-RBP-Jkappa-Notch3 complex
Functions: regulation of RNA biosynthetic process; regulation of transcription, DNA-templated; DNA binding; Notch signaling pathway; nucleus
